Organism: Streptococcus pyogenes serotype M3 (strain ATCC BAA-595 / MGAS315)

Member: Phosphate acyltransferase, gene plsX (SpyM3_0017), UniProt P0DD08, EC 2.3.1.274
  a fatty acyl-[ACP] + phosphate = an acyl phosphate + holo-[ACP] [RHEA:42292]
  Location: Cytoplasm
  Function: Catalyzes the reversible formation of acyl-phosphate (acyl-PO(4)) from acyl-[acyl-carrier-protein] (acyl-ACP). This enzyme utilizes acyl-ACP as fatty acyl donor, but not acyl-CoA.
  Evidence for the pathway: by sequence model
Member: Glycerol-3-phosphate acyltransferase, gene plsY (SpyM3_0623), UniProt P0DD10, EC 2.3.1.275
  an acyl phosphate + sn-glycerol 3-phosphate = a 1-acyl-sn-glycero-3-phosphate + phosphate [RHEA:34075]
  Location: Cell membrane; Multi-pass membrane protein
  Evidence for the pathway: by sequence model

Pathway: phospholipid metabolism (lipid metabolism) in Streptococcus pyogenes serotype M3 (strain ATCC BAA-595 / MGAS315).
